Endovascular progenitors cell fate
Sox9 and Rbpj differentially regulate endothelial to mesenchymal transition and wound scarring in murine endovascular progenitors. Jilai Zhao, et al. Nat Commun. 2021;12:2564. PMC8105340, F9

The fate of EVPs is maintained by the co-inhibitory relationship between SOX9 and RBPJ maintained in a progenitor state in homoeostasis. However, increased expression of SOX9, either through the loss of RBPJ, or activation of the hedgehog pathway results in the translation of SNAIL and SLUG, driving the expression of mesenchymal-related factors such as FSP1, αSMA and PDGFRA. Thus, triggering EndMT and excessive scar formation. Conversely, the deletion of SOX9 promotes Notch signalling and RBPJ activities, favouring endothelial differentiation and vascularisation.

Automatic matches of the figure's words to Homo sapiens gene names (unchecked): PTCH1, GLI1, PDGFRA, SOX9, RBPJ, CDH5, CD34, HES1, HEY1
